Organism: Clostridium leptum DSM 753
Source: RegPrecise 3
Regulator type: RNA regulatory element
Size: 2 genes in 1 operons
Method: comparative genomics reconstruction; positions are relative to the first gene's start codon

Regulated operons:
- rplJ-rplL. Element: ATATTTGCTGATCTT... at -129 (score 64.8). Genes: rplJ (CLOLEP_02935): LSU ribosomal protein L10p (P0); rplL (CLOLEP_02936): LSU ribosomal protein L7/L12 (P1/P2).

Regulon: L10_leader regulon
Biological process: Ribosome biogenesis
Regulator family: RF00557
Regulog: L10_leader - Clostridiaceae
